6-phosphogluconolactonase
KEGG ortholog K07404
Symbol: pgl
EC: 3.1.1.31

Reactions catalysed:
* D-Glucono-1,5-lactone 6-phosphate + H2O <=> 6-Phospho-D-gluconate (R02035)

Pathways:
* Pentose phosphate pathway (map00030)
* Metabolic pathways (map01100)
* Biosynthesis of secondary metabolites (map01110)
* Microbial metabolism in diverse environments (map01120)
* Carbon metabolism (map01200)

Modules:
* Pentose phosphate pathway (Pentose phosphate cycle) (M00004)
* Pentose phosphate pathway, oxidative phase, glucose-6P => ribulose-5P (M00006)
* Entner-Doudoroff pathway, glucose-6P => glyceraldehyde-3P + pyruvate (M00008)

Functional classification:
* Enzymes > 3. Hydrolases > 3.1  Acting on ester bonds > 3.1.1  Carboxylic-ester hydrolases > 3.1.1.31  6-phosphogluconolactonase

Genes in model organisms:
* Escherichia coli K-12 MG1655: pgl
* Bacillus subtilis subsp. subtilis 168: ykgB
* Pseudomonas aeruginosa PAO1: ppgL

Cross-references:
* COG: COG2706
* GO: 0017057

References:
* Thomason LC et al. Identification of the Escherichia coli K-12 ybhE gene as pgl, encoding 6-phosphogluconolactonase. J Bacteriol 186:8248-53 (2004) doi:10.1128/JB.186.24.8248-8253.2004
* Plata G et al. Global probabilistic annotation of metabolic networks enables enzyme discovery. Nat Chem Biol 8:848-54 (2012) doi:10.1038/nchembio.1063
